# PR:000007902

Organism: Homo sapiens
Source: iPTMnet

Substrates (acetylation sites) (1):
- CDK9 (cyclin dependent kinase 9): K44 (PRO); K48 (PRO); PMID 18250157
